Nsd2 (MGI:MGI:1276574)
GO-CAM causal activity model. Organism: Mus musculus.

Annotated activities:
- Nsd2 has chromatin binding; input Isl1 [PMID 19483677]
- Nsd2 has chromatin binding; input Igfbp5 [PMID 19483677]
- Nsd2 has chromatin binding; input Pdgfra [PMID 19483677]
- Nsd2 has histone H3K36 trimethyltransferase activity [PMID 19483677]
- Nsd2 has histone methyltransferase activity [PMID 23241889]
- Nsd2 acts causally upstream of or within bone development (results in development of sternum) [PMID 19483677]
- Nsd2 acts causally upstream of or within negative regulation of transcription by RNA polymerase II (input Pdgfra) [PMID 19483677]
- Nsd2 acts causally upstream of or within positive regulation of isotype switching to IgA isotypes [PMID 23241889]
- Nsd2 acts causally upstream of or within regulation of establishment of protein localization [PMID 23241889]
- Nsd2 acts causally upstream of or within atrial septum secundum morphogenesis [PMID 19483677]
- Nsd2 acts causally upstream of or within regulation of double-strand break repair via nonhomologous end joining [PMID 23241889]
- Nsd2 acts causally upstream of or within regulation of DNA-templated transcription [PMID 23241889]
- Nsd2 acts causally upstream of or within atrial septum primum morphogenesis [PMID 19483677]
- Nsd2 acts causally upstream of or within membranous septum morphogenesis [PMID 19483677]
- Nsd2 has sequence-specific DNA binding [PMID 23241889]
Other statements:
- Nsd2 (located in nucleus) [PMID 19483677]